Terpenoid compounds metabolism in Lactococcus cremoris subsp. cremoris NZ9000
Subsystem of Koduru2022 - Lactococcus lactis subsp. cremoris NZ9000 (BioModels MODEL2210190009), a genome-scale metabolic model of Lactococcus cremoris subsp. cremoris NZ9000. It holds 27 reactions and 25 genes.

1. isochorismate synthase, EC 5.4.99.6
   Chorismate <-> Isochorismate  (cytoplasm)
   Genes: COBRAProtein326

2. 2-succinyl-6-hydroxy-2,4-cyclohexadiene 1-carboxylate synthase, EC 2.2.1.9
   2_Oxoglutarate + Isochorismate -> CO2 + succyca  (cytoplasm)
   Genes: COBRAProtein2

3. 2-succinyl-6-hydroxy-2,4-cyclohexadiene-1-carboxylate synthase, EC 4.2.99.20
   succyca -> 2 Succinyl 6 hydroxy 2 4 cyclohexadiene 1 carboxylate + Pyruvate  (cytoplasm)
   Genes: COBRAProtein3

4. O succinylbenzoate CoA synthase, EC 4.2.1.113
   2 Succinyl 6 hydroxy 2 4 cyclohexadiene 1 carboxylate -> H2O + o_Succinylbenzoate  (cytoplasm)
   Genes: COBRAProtein527

5. o succinylbenzoate CoA ligase, EC 6.2.1.26
   ATP + Coenzyme_A + o_Succinylbenzoate -> AMP + Diphosphate + O Succinylbenzoyl CoA  (cytoplasm)
   Genes: COBRAProtein526

6. naphthoate synthase, EC 4.1.3.36
   O Succinylbenzoyl CoA -> Coenzyme_A + 1 4 Dihydroxy 2 naphthoate  (cytoplasm)
   Genes: COBRAProtein401

7. (R)-Mevalonate:NAD+ oxidoreductase (CoA-acetylating), EC 1.1.1.88
   Coenzyme_A + (R)-Mevalonate + 2 NAD+ -> 2 H + Hydroxymethylglutaryl_CoA + 2 Nicotinamide adenine dinucleotide reduced  (cytoplasm)
   Genes: COBRAProtein318

8. Hydroxymethylglutaryl CoA reductase, EC 1.1.1.34
   Coenzyme_A + (R)-Mevalonate + 2 NADP+ <-> 2 H + Hydroxymethylglutaryl_CoA + 2 Nicotinamide adenine dinucleotide phosphate reduced  (cytoplasm)
   Genes: COBRAProtein318

9. Hydroxymethylglutaryl CoA synthase, EC 4.1.3.5
   Coenzyme_A + H + Hydroxymethylglutaryl_CoA <-> Acetoacetyl_CoA + Acetyl_CoA + H2O  (cytoplasm)
   Genes: COBRAProtein319

10. acetyl CoA C acetyltransferase, EC 2.3.1.9
   2 Acetyl_CoA -> Acetoacetyl_CoA + Coenzyme_A  (cytoplasm)
   Genes: COBRAProtein6

11. 1 4 dihydroxy 2 naphthoate octaprenyltransferase, EC 2.5.1.74
   1 4 Dihydroxy 2 naphthoate + all trans Heptaprenyl diphosphate + NAD+ -> 2-Demethylmenaquinone-7 + CO2 + Nicotinamide adenine dinucleotide reduced + Diphosphate  (cytoplasm)
   Genes: COBRAProtein186 or COBRAProtein187

12. S adenosylmethione2 demethylmenaquinone methyltransferase, EC 2.1.1.163
   2-Demethylmenaquinone-7 + S Adenosyl L methionine -> S Adenosyl L homocysteine + H + Menaquinone_7  (cytoplasm)
   Genes: COBRAProtein75

13. 1 4 dihydroxy 2 naphthoate octaprenyltransferase, EC 2.5.1.74
   1 4 Dihydroxy 2 naphthoate + NAD+ + all trans Octaprenyl diphosphate -> 2 Demethylmenaquinone 8 + CO2 + Nicotinamide adenine dinucleotide reduced + Diphosphate  (cytoplasm)
   Genes: COBRAProtein186 or COBRAProtein187

14. S adenosylmethione2 demethylmenaquinone methyltransferase, EC 2.1.1.163
   2 Demethylmenaquinone 8 + S Adenosyl L methionine -> S Adenosyl L homocysteine + H + Menaquinone_8  (cytoplasm)
   Genes: COBRAProtein75

15. mevalonate kinase, EC 2.7.1.36
   ATP + (R)-Mevalonate -> R 5 Phosphomevalonate + ADP + H  (cytoplasm)
   Genes: COBRAProtein375

16. phosphomevalonate kinase, EC 2.7.4.2
   R 5 Phosphomevalonate + ATP -> R 5 Diphosphomevalonate + ADP  (cytoplasm)
   Genes: COBRAProtein458

17. diphosphomevalonate decarboxylase, EC 4.1.1.33
   R 5 Diphosphomevalonate + ATP -> ADP + CO2 + Isopentenyl_diphosphate + Phosphate  (cytoplasm)
   Genes: COBRAProtein200

18. geranylgeranyl diphosphate synthase, EC 2.5.1.90
   geranylgeranyl diphosphate synthase + 5 Isopentenyl_diphosphate -> all trans Octaprenyl diphosphate + 5 Diphosphate  (cytoplasm)
   Genes: COBRAProtein183 or COBRAProtein184 or COBRAProtein185

19. dimethylallyltranstransferase, EC 2.5.1.1
   Dimethylallyl_diphosphate + Isopentenyl_diphosphate -> Geranyl_diphosphate + Diphosphate  (cytoplasm)
   Genes: COBRAProtein198 or COBRAProtein185

20. geranyltranstransferase, EC 2.5.1.10
   Geranyl_diphosphate + Isopentenyl_diphosphate -> Farnesyl_diphosphate + Diphosphate  (cytoplasm)
   Genes: COBRAProtein198 or COBRAProtein185

21. prenyl transferase, EC 2.5.1.29
   Farnesyl_diphosphate + 4 Isopentenyl_diphosphate -> all trans Heptaprenyl diphosphate + 4 Diphosphate  (cytoplasm)
   Genes: COBRAProtein183 or COBRAProtein184 or COBRAProtein185

22. Undecaprenyl diphosphate synthase, EC 2.5.1.31
   Farnesyl_diphosphate + 8 Isopentenyl_diphosphate -> 8 Diphosphate + Undecaprenyl_diphosphate  (cytoplasm)
   Genes: COBRAProtein558 and COBRAProtein559

23. Farnesyl diphosphate Isopentenyl diphosphate farnesyl cistransferase, EC 2.5.1.1
   Farnesyl_diphosphate + Isopentenyl_diphosphate -> Diphosphate + Trans,trans,cis-Geranylgeranyl diphosphate  (cytoplasm)
   Genes: COBRAProtein559

24. isopentenyl diphosphate D isomerase, EC 5.3.3.2
   Isopentenyl_diphosphate <-> Dimethylallyl_diphosphate  (cytoplasm)
   Genes: COBRAProtein339

25. protoporphyrinogen oxidase (aerobic), EC 1.3.3.4
   1.5 O2 + Protoporphyrinogen_IX -> 3 H2O + Protoporphyrin  (cytoplasm)
   Genes: COBRAProtein610

26. Ferrochelatase, EC 4.99.1.1
   Fe2 + Protoporphyrin -> 2 H + Protoheme  (cytoplasm)
   Genes: COBRAProtein585

27. Adenosyl cobinamide synthase, EC 6.3.5.10
   Adenosyl cobyrinate diamide + 4 ATP + 4 L_Glutamine + 4 H2O <-> Adenosyl-cobyric acid + 4 ADP + 4 L_Glutamate + 4 H + 4 Phosphate  (cytoplasm)
   Genes: COBRAProtein611

Genes: COBRAProtein2, COBRAProtein3, COBRAProtein6, COBRAProtein75, COBRAProtein183, COBRAProtein184, COBRAProtein185, COBRAProtein186, COBRAProtein187, COBRAProtein198, COBRAProtein200, COBRAProtein318, COBRAProtein319, COBRAProtein326, COBRAProtein339, COBRAProtein375, COBRAProtein401, COBRAProtein458, COBRAProtein526, COBRAProtein527, COBRAProtein558, COBRAProtein559, COBRAProtein585, COBRAProtein610, COBRAProtein611